4-Chlorocatechol (cpd01586) in ModelSEED biochemistry

formula C6H5ClO2, charge 0, mass 144.0; SMILES Oc1ccc(Cl)cc1O; InChIKey WWOBYPKUYODHDG-UHFFFAOYSA-N

Synonyms: 4-chloro-1,2-benzenediol; 4-chlorobenzene-1,2-diol; 4-chloropyrocatechol

KEGG C02375; MetaCyc CPD-9152; ChEBI 27772

Formed in:
- NADPH + O2 + H+ + p-Chlorophenol => H2O + NADP + 4-Chlorocatechol (rxn03741, EC 1.14.13.-, 1.14.13.20)
- O2 + 3 H+ + 4-Chloroaniline => NH3 + 4-Chlorocatechol (rxn07600, EC 1.14.-.-)
- NADPH + O2 + H+ + 3-Chlorophenol => H2O + NADP + 4-Chlorocatechol (rxn20875, EC 1.14.13.-)
- NAD + 5-chloro-3,5-cyclohexadiene-l,2-diol-1-carboxylate => NADH + CO2 + 4-Chlorocatechol (rxn25903, EC 1.3.1.-)
- NADH + O2 + 2 H+ + 4-chlorosalicylate => H2O + NAD + CO2 + 4-Chlorocatechol (rxn25932, EC 1.14.13.1)
- NADH + O2 + 2 H+ + 5-chlorosalicylate => H2O + NAD + CO2 + 4-Chlorocatechol (rxn25934, EC 1.14.13.1)
- NADH + O2 + H+ + 1-Chloro-3-nitrobenzene => NAD + Nitrite + 4-Chlorocatechol (rxn40522, EC 1.14.12.23)
Consumed in:
- O2 + 4-Chlorocatechol => 2 H+ + 3-Chloro-cis,cis-muconate (rxn02969, EC 1.13.11.1)
- O2 + 4-Chlorocatechol => H+ + 5-Chloro-2-hydroxymuconic semialdehyde (rxn03706, EC 1.13.11.2)